β-D-mannosyl phosphomycoketide biosynthesis (MetaCyc pathway)

4 reactions in ModelSEED biochemistry, ordered through shared intermediates.

1. 22 NADPH + 32 H+ + 5 Malonyl-CoA + Acyl-CoA <=> 11 H2O + 22 NADP + 10 CoA + 10 CO2 + CPD-18696
  unnamed reaction, rxn41366; EC 2.3.1.cw
2. H2O + CPD-18696 <=> CoA + Mycoketides
  mycoketide CoA thiolase, rxn43137
3. ATP + Mycoketides <=> ADP + H+ + Mycoketide-Phosphates
  mycoketide kinase, rxn41068; EC 2.7.1.M2
4. GDP-mannose + Mycoketide-Phosphates <=> GDP + CPD-18607
  mycoketide mannosyltranferase, rxn45931

Classes: Fatty Acid and Lipid Biosynthesis